Type: synthetic organic

Targets:
1. mGlu5 receptor [GRM5] (allosteric modulator, positive; pEC50 7.2; human; PMID 22981332)
2. mGlu5 receptor [Grm5] (allosteric modulator, positive; pEC50 8.1; rat; PMID 22981332)

Ligand: VU0404251